rnu2 (ZFIN:ZDB-NCRNAG-190123-2)
GO-CAM causal activity model. Organism: Danio rerio.

Annotated activities:
- ZDB-NCRNAG-190123-2 acts causally upstream of or within mRNA splicing, via spliceosome [mutant phenotype: PMID 18022366]
Other statements:
- ZDB-NCRNAG-190123-2 (located in nucleus) [direct assay: PMID 18022366]